Gtf2ird1 (MGI:MGI:1861942)
GO-CAM causal activity model. Organism: Mus musculus.

Annotated activities:
- Gtf2ird1 has DNA-binding transcription factor activity [PMID 10861001]
- Gtf2ird1 acts causally upstream of or within embryo development [PMID 19109438]
- Gtf2ird1 acts causally upstream of or within transition between slow and fast fiber [PMID 22899722]
Other statements:
- Gtf2ird1 (located in nucleus) [PMID 22899722]